Kinetic measurements of one enzymatic reaction
Spinacia oleracea: photosystem II (EC 1.10.3.9). Source: Ring-substituted 8-hydroxyquinoline-2-carboxanilides as photosystem II inhibitors (PMID 27432762).
  forward direction; inhibited by 8-Hydroxy-N-phenylquinoline-2-carboxamide
  forward direction; inhibited by 8-Hydroxy-N-(2-methoxyphenyl)quinoline-2-carboxamide
  forward direction; inhibited by 8-Hydroxy-N-(3-methoxyphenyl)quinoline-2-carboxamide
  forward direction; inhibited by 8-Hydroxy-N-(2-methylphenyl)quinoline-2-carboxamide
  forward direction; inhibited by 8-Hydroxy-N-(3-methylphenyl)quinoline-2-carboxamide
  forward direction; inhibited by 8-Hydroxy-N-(4-methylphenyl)quinoline-2-carboxamide
  forward direction; inhibited by N-(2-Fluorophenyl)-8-hydroxyquinoline-2-carboxamide
  forward direction; inhibited by N-(3-Fluorophenyl)-8-hydroxyquinoline-2-carboxamide
  forward direction; inhibited by N-(4-Fluorophenyl)-8-hydroxyquinoline-2-carboxamide
  forward direction; inhibited by N-(2-Chlorophenyl)-8-hydroxyquinoline-2-carboxamide
  forward direction; inhibited by N-(3-Chlorophenyl)-8-hydroxyquinoline-2-carboxamide
  forward direction; inhibited by N-(4-Chlorophenyl)-8-hydroxyquinoline-2-carboxamide
  forward direction; inhibited by N-(2-Bromophenyl)-8-hydroxyquinoline-2-carboxamide
  forward direction; inhibited by N-(3-Bromophenyl)-8-hydroxyquinoline-2-carboxamide
  forward direction; inhibited by N-(4-Bromophenyl)-8-hydroxyquinoline-2-carboxamide
  forward direction; inhibited by 8-Hydroxy-N-(2-trifluoromethylphenyl)quinoline-2-carboxamide
  forward direction; inhibited by 8-Hydroxy-N-(3-trifluoromethylphenyl)quinoline-2-carboxamide
  forward direction; inhibited by 8-Hydroxy-N-(4-trifluoromethylphenyl)quinoline-2-carboxamide
  forward direction; inhibited by Diuron

Reaction: H2O + hn + Plastoquinone <-> O2 + Plastoquinol (SABIO-RK)